Compound: Nigrifactin
KEGG compound C10162

[Properties]
  Formula: C12H17N
  Exact mass: 175.1361
  Mol weight: 175.27

[Classification]
  Phytochemical compounds > Alkaloids > Alkaloids derived from lysine > Piperidine alkaloids

[Cross-references]
  CAS: 23943-03-5
  PubChem: 12348
  KNApSAcK: C00002059
  NIKKAJI: J16.439I
